A biochemical reaction

[Equation]
Putrescine + 2-Oxoglutarate <=> 1-Pyrroline + L-Glutamate + H2O

[Substrate-product pairs]
  L-Glutamate / 2-Oxoglutarate (RC00006)
  Putrescine / 1-Pyrroline (RC02885)

This reaction is putrescine:2-oxoglutarate aminotransferase.
KEGG reaction R10064

[Cross-references]
  RHEA: 12271
